Text mining of the figure suggests these Homo sapiens genes: PTEN, MDM2, TP53, CDK1, EGFR, MTOR, WEE1, ATR, ATM, BRCA2, BRCA1
Text mining of the figure suggests these Mus musculus genes: Pten, Mdm2, Cdk1, Egfr, Mtor, Wee1, ras, Atr, Atm, Brca2, Brca1

Caption: Altered pathways in gynecologic cancers. (A) The regulatory functions of oncogenic and tumor suppressor genes in the RTK (receptor tyrosine kinase) signaling pathway. (B) DNA damage repair pathways. The inhibitors against gene describe the rationale of therapies in cancer treatment (signed by red words).
Paper: Development of New Cancer Treatment by Identifying and Focusing the Genetic Mutations or Altered Expression in Gynecologic Cancers. Yun-Hsin Tang, et al. Genes (Basel). 2021 Oct;12(10):1593. PMC8535522, F1
Pathway figure: Development of New Cancer Treatment by Identifying and Focusing the Genetic Mutations or Altered Expression in Gynecologic Cancers
